WSS1 (SGD:S000001176)
Organism: Saccharomyces cerevisiae S288C
Type: Gene Ontology causal activity model

Annotated activities:
- WSS1 has SUMO binding [direct assay: PMID 26349035]
- WSS1 has SUMO ligase activity [direct assay: PMID 26349035]
- WSS1 has metalloendopeptidase activity [mutant phenotype: PMID 24998930]
- WSS1 has metallopeptidase activity [direct assay: PMID 26349035]
- WSS1 acts in translesion synthesis [mutant phenotype: PMID 24998930]
- WSS1 acts in replication-born double-strand break repair via sister chromatid exchange [mutant phenotype: PMID 23357952]
- WSS1 acts in protein sumoylation [genetic interaction: PMID 11606525]
- WSS1 acts in protein autosumoylation [direct assay: PMID 26349035]
- WSS1 acts in histone catabolic process [mutant phenotype: PMID 32130911]
- WSS1 has zinc ion binding [automatically integrated combinatorial: PMID 30358795]
Other statements:
- WSS1 (located in fungal-type vacuole) [direct assay: PMID 26349035]
- WSS1 (located in nuclear envelope) [direct assay: PMID 18336552]